Organism: Homo sapiens
Assembly: Heterodimer

Components:
- MAFG (Transcription factor MafG, UniProt O15525), 1 copy
- BATF3 (Basic leucine zipper transcriptional factor ATF-like 3, UniProt Q9NR55), 1 copy

Evidence: physical interaction evidence used in manual assertion (ECO:0000353); intact:EBI-26589672
References: PMID 28186491, PMID 23661758

Complex: bZIP transcription factor complex, BATF3-MAFG
Complex Portal accession: CPX-7105
Also called: BATF3-MAFG transcription factor complex

Transcription factor complex which binds to a specific DNA consensus sequence to regulate transcription. The DNA recognition sequence depends on the composition of the bZIP dimer with the complex either binding to the preferred region of one of the partners or to a novel bZIP cognate site.

Properties: Dimerization is mediated by the basic leucine-zipper (bZIP) 60-80 amino acid domain, consisting of a highly conserved DNA binding basic region and a more diversified leucine zipper dimerization region. The latter domain adopts an alpha helical structure where leucine, or leucine-like, side chains line up on the same side of the helix and interact with the alpha helix of the leucine zipper of the other family member to enable dimer formation. DNA binding specificity appears to be linked to low-affinity binding sites which guide transcription factors to their cognate target sites.

Gene Ontology: DNA-binding transcription factor activity, RNA polymerase II-specific (GO:0000981); RNA polymerase II transcription regulator complex (GO:0090575); regulation of transcription by RNA polymerase II (GO:0006357); nucleus (GO:0005634); RNA polymerase II transcription regulatory region sequence-specific DNA binding (GO:0000977)